docosanoyl-CoA + glycine = N-docosanoylglycine + CoA + H(+)
Rhea reaction RHEA:49780

Left side:
- docosanoyl-CoA [docosanoyl-CoA(4−)]: CHEBI:65059; formula C43H74N7O17P3S, charge -4; SMILES CCCCCCCCCCCCCCCCCCCCCC(=O)SCCNC(=O)CCNC(=O)[C@H](O)C(C)(C)COP(=O)([O-])OP(=O)([O-])OC[C@H]1O[C@@H](n2cnc3c(N)ncnc32)[C@H](O)[C@@H]1OP(=O)([O-])[O-]
- glycine [glycine zwitterion]: CHEBI:57305; formula C2H5NO2, charge 0; SMILES [NH3+]CC(=O)[O-]
Right side:
- N-docosanoylglycine [N-docosanoylglycinate]: CHEBI:87410; formula C24H46NO3, charge -1; SMILES CCCCCCCCCCCCCCCCCCCCCC(=O)NCC(=O)[O-]
- CoA [coenzyme A(4−)]: CHEBI:57287; formula C21H32N7O16P3S, charge -4; SMILES CC(C)(COP(=O)([O-])OP(=O)([O-])OC[C@H]1O[C@@H](n2cnc3c(N)ncnc32)[C@H](O)[C@@H]1OP(=O)([O-])[O-])[C@@H](O)C(=O)NCCC(=O)NCCS
- H(+) [hydron]: CHEBI:15378; formula H, charge 1; SMILES [H+]
Reaction SMILES (left to right): CCCCCCCCCCCCCCCCCCCCCC(=O)SCCNC(=O)CCNC(=O)[C@H](O)C(C)(C)COP(=O)([O-])OP(=O)([O-])OC[C@H]1O[C@@H](N2C=NC3=C2N=CN=C3N)[C@H](O)[C@@H]1OP(=O)([O-])[O-].[NH3+]CC(=O)[O-]>>CCCCCCCCCCCCCCCCCCCCCC(=O)NCC(=O)[O-].CC(C)(COP(=O)([O-])OP(=O)([O-])OC[C@H]1O[C@@H](N2C=NC3=C2N=CN=C3N)[C@H](O)[C@@H]1OP(=O)([O-])[O-])[C@@H](O)C(=O)NCCC(=O)NCCS.[H+]
Status: approved, chemically balanced.
Gene Ontology function: GO:0047961 glycine N-acyltransferase activity
Specific form of: a fatty acyl-CoA + glycine = an N-(fatty acyl)-glycine + CoA + H(+) (RHEA:64244)

Enzymes curated in Swiss-Prot (3 proteins, 3 organisms):
- Homo sapiens (Human): BAAT, Bile acid-CoA:amino acid N-acyltransferase (Q14032; physiological direction left-to-right; experimental; PMID:12810727)
- Mus musculus (Mouse): Baat, Bile acid-CoA:amino acid N-acyltransferase (Q91X34; physiological direction left-to-right; by similarity)
- Rattus norvegicus (Rat): Baat, Bile acid-CoA:amino acid N-acyltransferase (Q63276; physiological direction left-to-right; by similarity)

Literature: PMID:12810727
